A lipid-related gene of Mus musculus (LIPID MAPS Proteome Database).

EC Number: 2.5.1.21
Catalytic Activity: 2 farnesyl diphosphate + NAD(P)H = squalene + 2 diphosphate + NAD(P)(+).
Cofactor: Name=Mg(2+); Xref=ChEBI:CHEBI:18420;
Function: Critical branch point enzyme of isoprenoid biosynthesis that is thought to regulate the flux of isoprene intermediates through the sterol pathway.
Pathway: Terpene metabolism; lanosterol biosynthesis; lanosterol from farnesyl diphosphate: step 1/3.
Similarity: Belongs to the phytoene/squalene synthase family. {ECO:0000305}.
Subcellular Location: Endoplasmic reticulum membrane; Multi-pass membrane protein.
KEGG pathways: Steroid biosynthesis
Reactome pathways: Activation of gene expression by SREBF (SREBP); Cholesterol biosynthesis
GO function: farnesyl-diphosphate farnesyltransferase activity (IEA); oxidoreductase activity (IEA); squalene synthase activity (IEA)
GO process: cholesterol biosynthetic process (IEA); farnesyl diphosphate metabolic process (IEA); isoprenoid biosynthetic process (IEA)
GO component: endoplasmic reticulum (IEA); integral component of membrane (IEA)
Domains: Farnesyl-diphosphate farnesyltransferase; Isoprenoid synthase domain; Squalene/phytoene synthase; Squalene/phytoene synthase, conserved site

The entry described above is Fdft1, farnesyl diphosphate farnesyl transferase 1 (Mus musculus).